Curated chemical-gene interactions, Comparative Toxicogenomics Database
Organism: Rattus norvegicus

The compound results in decreased expression of mRNA:
- Abca8a, Abcc2, Abcf1, Abcg2, Acaca, Acly, Acsf2, Acsl3, Acsl5, Actb, Actg1, Actn1, Acy1, Adipor2, Aif1, Ak4, Akr7a3, Aldh1b1, Ankh, Anxa3, Anxa5, Apob, Apol7bl1, Apoo, Apool, App, Arhgap24, Arhgdib, Arl1, Arl6ip1, Dcph1, Arsb, Asap2, Axl, Azin1, Bgn, Bhlhe40, Bpgm, Btg2, C1qb, C6, Cald1, Calm1, Calm2, Calr, Cap1, Ca3, Casp3, Casp7, Ccdc80, Ccl6, Ccnb2, Ccnd1, Cd164, Cd5l, Cd68, Cd74, Cdc20, Cdk1, Cdkn2c, Cdkn3, Ceacam1, Ceacam4, Cep20, Cfl1, Cgn, Cks2, Clec4f, Clic1, Clpb, Cmtm6, Col14a1, Col1a2, Col3a1, Copg1, Coro1c, Crem, Cry1, Cse1l, Csf1r, Csrp1, Ctss, Ctsz, Cybb, Cyp2c22, Cyp4f1, Daam1, Dab2, Dapk1, Dbi, Ddc, Ddhd1, Ddx1, Dek, Dld, Dnajc9, Dpysl2, Dtymk, Dut, Dynll1, Dynlt3, Echdc1, Eftud2, Ehbp1, Eif3c, Eif3l, Elovl5, Elovl6, Enpep, Ephx1, Ergic1, Erp29, Ewsr1, Fabp5, Fads1, Fads2, Fam111a, Fam98a, Fasn, Fat1, Fcgr2a, Fcna, Fez2, Fga, Fgfr2, Fstl1, Fus, G6pd, Gadd45g, Galnt1, Gars1, Gbe1, Gclc, Gdi2, Gfm1, Ggcx, Ghr, Gldc, Gnpnat1, Gpam, Gpd1, Gspt1, Gulo, H1f0, H2az1, Hacd2, Hacd3, Hao1, Hat1, Haus4 (PMID 24136188)
- HBA1, Hba-a1, Hes6, Hhex, RT1-DMb, Hmgb2, Hmgn2, Hmgn3, Hnrnpa1, Hnrnpa2b1, Hnrnpm, Hnrnpr, Hspa13, Hspa5, Htatsf1, Hyal3, Iars1, Icam1, Ifit2, Ifitm1, Igf1, Igfbp7, Ik, Inhba, Ipo9, Irf1, Irf7, Irgm, Itga6, Itgb2, Jak1, Jam2, Jpt2, Jun, Jup, Khdrbs1, Kpna2, Kpnb1, Krt18, Lactb, Lcmt1, Lcp1, Letm1, Lgals3, Lgals5, Lgals9, Lgalsl, Lgmn, Lipc, Lman1, Lrat, Lrrc59, Lsm6, Lta4h, Ly6e, Lyve1, Lyz2, Mapk9, Mapre1, Marcksl1, Mbl2, Mcm7, Me1, Mgll, Mid1ip1, Mif, Morf4l2, Mrpl1, Mrpl15, Mrps22, Mthfd1, Mttp, Mug1, Myh9, Naa15, Nans, Nectin3, Nfe2l2, Nhp2, Nid1, Nln, Nme1, Nop58, Notch2, Nrep, Nsdhl, Nt5e, Nucb2, Ola1, Osbpl1a, Palmd, Paqr9, Parp14, Pcna, Pctp, Pdcd4, Pde4b, Pdia5, Pdia6, Pdlim1, Pgd, Pgk1, Phf11, Pklr, Plin2, Plin3, Plxna2, Polr2b, Ppa1, Ppox, Ppp1r14a, Ppp1r21, Prc1, Prkaca, Prr13, Prss23, Psmb10, Psmb8, Psmb9, Ptma, Ptprf, Pttg1, Pygl, R3hdm2, Rab38, Rab7a, Ran, Rangap1, Rarb, Rb1, Rbfa, Rcan1, Rdh11, Rhob, Rig1, Rnf125, Rnf26, Rorc, Rpa1, Rpa3, Rpe, Rpl7l1, Rpn1, Rrm2, RT1-Ba, RT1-Da, RT1-S3, Sae1, Sarnp, Scarb1 (PMID 24136188)
- Scd, Scfd1, Scly, Sec13, Sec22b, Sec23b, Sec61a1, Sec63, Secisbp2l, Sectm1b, Septin10, Septin7, Septin9, Serpina6, Serpinb9, Sf3a3, Sfpq, Sgk1, Sh3bgrl3, Shmt2, Sirt5, Slc17a3, Slc28a2, Slc34a2, Slc35b4, Slc41a2, Slfn3, Snd1, Sod3, Sparc, Spart, Spcs2, Srebf1, Srgn, Srp72, Srpra, Srprb, Srsf2, Srsf3, Ssr1, Ssx2ip, St6gal1, Stac3, Stard5, Stat1, Steap3, Stmn1, Sumo3, Tagln2, Tars1, Tcerg1, Tcirg1, Tent2, Tfg, Tgm2, Thrsp, Tkfc, Tkt, Tmed9, Tmem214, Tmem263, Tmem97, Tmsb4x, Tmx2, Tp53, Tpm1, Tpm3, Tpm4, Trim5, Ttc13, Tuba1c, Tuba4a, Tubb2a, Tubb4b, Tubb5, Tufm, Ube2c, Ube2s, Umps, Vim, Xdh, Xpc, Xpo1, Yars1, Ybx3, Ywhah (PMID 24136188)
- Plcb1 (PMID 12527476)

The compound results in increased expression of mRNA:
- Aass, Abca1, Abhd14b, Abtb1, Acaa2, Acbd4, Acsl4, Adamtsl4, Adcy6, Agmat, Ahcy, Aig1, Akap8l, Akr1c14, Alkbh7, ANKHD1-EIF4EBP3, Ankrd46, Antxr2, Apon, Arl4a, As3mt, Asgr1, Aspg, Atf5, Atg2b, Atl2, Atp11c, Atp6v0b, Atp6v0e1, Atp6v1g1, B4galnt1, Baiap2l1, Blvrb, Bnip3, Bola1, C10h17orf58, C5h1orf50, C5l1, C8g, C8h11orf65, C8h11orf71, C8h15orf61, Ca5a, Casp6, Cbr4, Ccdc6, Chpt1, Churc1, Cltb, Cnppd1, Cobll1, Commd5, Cox14, Cox7a2l, Cpt1a, Cpt2, Csnk2a2, Ctsd, Ctsl, Cxcl11, Cyp27a1, Cyp2d4, Cyp2j3, Cyp3a9, Cyp4a1, Cyp4b1, Cyp4f4, Cyp8b1, Decr1, Deptor, Dhrs7, Dnajb1, Dpm1, Dpm3, Ech1, Echdc3, Eci1, Edem1, Ei24, Eif4a2, Eif4b, Erg28, Etnk2, Exosc5, Fbxo31, Fbxw2, Flcn, Fmo3, Fmo5, Foxa3, Foxo1, Ftcd, Fxyd1, G0s2, Gas5, Gcdh, Gchfr, Gde1, Glrx, Glyat, Glyatl2, Gpt, Gstp1, Gstt2, Hacl1, Hadhb, Hectd1, Herpud1, Hes1, Hexb, Hibch, Higd2a, Hprt1, Hsdl2, Hycc2, Il6r, Imp3, Ip6k1, Kctd5, Klf15, Klf9, Klhl24, Kyat1, Kyat3, Lamtor2, Lbp, Leprotl1, Lrp11, Map1lc3b, Marchf2, Marchf6, Marf1, Mat1a, Mettl23, Mfsd2a, Mrpl34, Mt1a, Mtarc2, Mtss1, Myd88, Ndfip1, Ndufa6, Ndufa7, Ndufb2, Nit1, Nme3, Nop53, Nr1d2, Nr1i2, Nrbp2 (PMID 24136188)
- Ntpcr, Nudt4, Obp3, Oplah, Pald1, Pbld1, Pcyt1a, Pex11a, Phyhd1, Pim3, Pink1, Pla2g12a, Plpp3, Pnpla2, Pnpla7, Pnpla8, Pold4, Polg2, Polr2h-ps1, Por, Ppcs, Prdx5, Proser2, Psenen, Psmb3, Psmb4, Ptgr3, Rab17, Rab29, Rab30, Rab34, Rab5if, Rabac1, Rapgef4, Rcl1, Retreg1, Rex1bd, Rnd2, Rnf139, Rnf149, Rt1-ec2, Sall1, Sar1b, Sat2, Sdc4, Sdf2, Sds, Serpina11, Sft2d2, Sgpp1, Sh3bp5, Sidt2, Sin3b, Slc25a17, Slc25a20, Slc25a22, Slc26a8, Slc27a5, Slc34a1, Slc37a4, Slc49a4, SLCO1A2, Smim26, Smoc1, Snrnp25, Spg21, Spink1, Spns1, Sptssa, Srrm2, Srsf4, Stap2, Stbd1, Sun2, Svip, Tcta, Tdo2, Tef, Tex264, Timm10b, Tle1, Tm2d2, Tm2d3, Tmem106b, Tmem14c, Tmem203, Tmem205, Tmem250, Tmem256, Tmem33, Tmem38b, Tmem59, Tmt1a, Tsc22d3, Ubxn1, UGT1A6, Ulk1, Use1, Vamp7, Vnn1, Vwa8, Wasl, Wbp1l, Wipi1, Xylb, Ypel5, Zbtb20, Zfp354a, Zfp446 (PMID 24136188)
- Hmox1, Nfe2l2 (PMID 37341015)

The compound results in decreased expression of protein:
- Htr2a (PMID 1664741)
- Plcb1 (PMID 12527476)

The compound results in increased expression of protein:
- Cat (PMID 19800952)

The compound results in increased secretion of protein:
- Prl (PMID 18194152)

Interactions in context:
- the compound binds to and results in decreased activity of ADRA1A protein (PMID 16545797)
- the compound binds to and results in increased activity of ADRA1D protein (PMID 15872040)
- the compound inhibits the reaction [Methotrexate results in increased cleavage of CASP1 protein] (PMID 37341015)
- the compound inhibits the reaction [Methotrexate results in decreased expression of HMOX1 mRNA] (PMID 37341015)
- the compound binds to and results in decreased activity of HTR1A protein (PMID 2207497)
- the compound inhibits the reaction [Methotrexate results in increased expression of IL1B protein] (PMID 37341015)
- the compound inhibits the reaction [Methotrexate results in increased expression of IL6 protein] (PMID 37341015)
- the compound inhibits the reaction [Methotrexate results in increased expression of KEAP1 mRNA] (PMID 37341015)
- the compound inhibits the reaction [Methotrexate results in decreased expression of NFE2L2 mRNA] (PMID 37341015)
- the compound inhibits the reaction [Methotrexate results in increased expression of NLRP3 protein] (PMID 37341015)
- the compound inhibits the reaction [Methotrexate results in increased expression of NOS1 mRNA] (PMID 37341015)
- the compound inhibits the reaction [Methotrexate results in decreased expression of PPARG mRNA] (PMID 37341015)
- Pindolol inhibits the reaction [the compound results in increased secretion of PRL protein] (PMID 18194152)
- the compound inhibits the reaction [Methotrexate results in increased expression of PYCARD protein] (PMID 37341015)
- the compound inhibits the reaction [Methotrexate results in increased expression of RELA mRNA] (PMID 37341015)
- the compound inhibits the reaction [Methotrexate results in increased expression of TNF protein] (PMID 37341015)

Effects on cell and tissue processes:
- the compound inhibits the reaction [Methotrexate results in increased apoptotic process], in Hippocampus, Neurons (PMID 37341015)
- the compound inhibits the reaction [[Methotrexate results in increased detection of oxidative stress] which results in decreased abundance of Glutathione], in Hippocampus (PMID 37341015)
- the compound inhibits the reaction [[Methotrexate results in increased detection of oxidative stress] which results in increased abundance of Malondialdehyde], in Hippocampus (PMID 37341015)
- the compound inhibits the reaction [Methotrexate results in decreased glutathione transferase activity], in Hippocampus (PMID 37341015)
- the compound inhibits the reaction [[Methotrexate results in increased inflammatory response] which results in increased abundance of Nitrites], in Hippocampus (PMID 37341015)
- the compound inhibits the reaction [[Methotrexate results in increased lipid oxidation] which results in increased abundance of Malondialdehyde], in Hippocampus (PMID 37341015)
- the compound results in decreased reactive oxygen species biosynthetic process, in Liver (PMID 24136188)
- the compound affects regulation of blood pressure, in Cardiovascular System (PMID 15659309)
- the compound affects regulation of heart rate, in Cardiovascular System (PMID 15659309)
- the compound inhibits the reaction [Methotrexate results in decreased superoxide dismutase activity], in Hippocampus (PMID 37341015)

Compound: Buspirone (MeSH D002065)
